MNXR123750: phytenoyl-CoA synthetase

Reaction: phytenoyl-CoA + diphosphate + H(+) + AMP = ATP + CoA + 2E-Phytenoic acid
Mass and charge balanced.
Compounds:
- phytenoyl-CoA (MNXM114546; metacycM:CPD-14928), C41H68N7O17P3S, charge -4, SMILES C/C(=C\C(=O)SCCNC(=O)CCNC(=O)[C@H](O)C(C)(C)COP(=O)([O-])OP(=O)([O-])OC[C@H]1O[C@@H](N2C=NC3=C2N=CN=C3N)[C@H](O)[C@@H]1OP(=O)([O-])[O-])CCC[C@H](C)CCC[C@H](C)CCCC(C)C
- diphosphate (MNXM11; chebi:33019), HO7P2, charge -3, SMILES [H]OP(=O)([O-])OP(=O)([O-])[O-]
- H(+) (MNXM1; mnx:PROTON), H, charge 1, SMILES [H+]
- AMP (MNXM728294; chebi:456215), C10H12N5O7P, charge -2, SMILES NC1=NC=NC2=C1N=CN2[C@@H]1O[C@H](COP(=O)([O-])[O-])[C@@H](O)[C@H]1O
- ATP (MNXM3; chebi:30616), C10H12N5O13P3, charge -4, SMILES NC1=NC=NC2=C1N=CN2[C@@H]1O[C@H](COP(=O)([O-])OP(=O)([O-])OP(=O)([O-])[O-])[C@@H](O)[C@H]1O
- CoA (MNXM727276; chebi:57287), C21H32N7O16P3S, charge -4, SMILES CC(C)(COP(=O)([O-])OP(=O)([O-])OC[C@H]1O[C@@H](N2C=NC3=C2N=CN=C3N)[C@H](O)[C@@H]1OP(=O)([O-])[O-])[C@@H](O)C(=O)NCCC(=O)NCCS
- 2E-Phytenoic acid (MNXM97657; chebi:180283), C20H38O2, charge 0, SMILES C/C(=C\C(=O)O)CCC[C@H](C)CCC[C@H](C)CCCC(C)C
EC numbers: 6.2.1.3 (long-chain-fatty-acid--CoA ligase)

The same reaction in each source database:
- MetaCyc RXN66-480 (phytenoyl-CoA synthetase): phytenate + ATP + coenzyme A => phytenoyl-CoA + AMP + diphosphate
- ModelSEED rxn46582 (phytenoyl-CoA synthetase): ATP + CoA + (E)-3,7,11,15-tetramethylhexadec-2-enoic acid = PPi + AMP + H+ + E-phytenoyl-CoA
